Propionate-CoA to Succinate Module (SEED subsystem)

Functional roles, each with the reactions it catalyses.

Methylisocitrate lyase (EC 4.1.3.30)
  rxn00289: Methylisocitrate <=> Pyruvate + Succinate
Propionate--CoA ligase (EC 6.2.1.17)
  rxn00669: ATP + CoA + Propionate <=> ADP + Phosphate + Propionyl-CoA
  rxn00674: ATP + CoA + Propionate <=> PPi + AMP + Propionyl-CoA
2-methylcitrate synthase (EC 2.3.3.5)
  rxn00679: CoA + H+ + 2-Methylcitrate <=> H2O + Oxaloacetate + Propionyl-CoA
2-methylisocitrate dehydratase (EC 4.2.1.99)
  rxn00973: Citrate <=> Isocitrate
  rxn00974: Citrate <=> H2O + cis-Aconitate
  rxn01388: Isocitrate <=> H2O + cis-Aconitate
  rxn03061: Methylisocitrate <=> H2O + cis-2-Methylaconitate
Aconitate hydratase (EC 4.2.1.3)
  rxn00973: Citrate <=> Isocitrate
  rxn00974: Citrate <=> H2O + cis-Aconitate
  rxn01388: Isocitrate <=> H2O + cis-Aconitate
Aconitate hydratase 2 (EC 4.2.1.3)
  rxn00973: Citrate <=> Isocitrate
  rxn00974: Citrate <=> H2O + cis-Aconitate
  rxn01388: Isocitrate <=> H2O + cis-Aconitate
2-methylcitrate dehydratase (EC 4.2.1.79)
  rxn03060: 2-Methylcitrate <=> H2O + cis-2-Methylaconitate
2-methylcitrate dehydratase FeS dependent (EC 4.2.1.79)
  rxn03060: 2-Methylcitrate <=> H2O + cis-2-Methylaconitate

Class: Carbohydrates > Organic acids